Carbonyl Cyanide m-Chlorophenyl Hydrazone
Canis lupus familiaris, Comparative Toxicogenomics Database, MeSH D002258

Effects on cell and tissue processes:
- Carbonyl Cyanide m-Chlorophenyl Hydrazone affects mitochondrial calcium ion homeostasis, in Madin Darby Canine Kidney Cells (PMID 10455302)
- edelfosine inhibits the reaction [Carbonyl Cyanide m-Chlorophenyl Hydrazone affects mitochondrial calcium ion homeostasis], in Madin Darby Canine Kidney Cells (PMID 10455302)
- bisphenol A inhibits the reaction [Carbonyl Cyanide m-Chlorophenyl Hydrazone affects regulation of cytosolic calcium ion concentration], in Madin Darby Canine Kidney Cells (PMID 21770746)
- Carbonyl Cyanide m-Chlorophenyl Hydrazone affects regulation of cytosolic calcium ion concentration, in Madin Darby Canine Kidney Cells (PMID 21770746)
- Carbonyl Cyanide m-Chlorophenyl Hydrazone inhibits the reaction [bisphenol A affects regulation of cytosolic calcium ion concentration], in Madin Darby Canine Kidney Cells (PMID 21770746)
